Organism: Homo sapiens
Source: UniProt family, family

Members (3):
- SLC46A1, SLC46A2, SLC46A3

Category: Major facilitator superfamily, SLC46A